Tricarboxylic acid cycle in Shewanella sp. (strain W3-18-1)

Class: Carbohydrate metabolism

Sub-pathway: succinate from succinyl-CoA (ligase route)
Step 1 of 1: Succinate--CoA ligase [ADP-forming] subunit beta, gene sucC (Sputw3181_1741), UniProt A1RIT3, EC 6.2.1.5
  succinyl-CoA + ADP + phosphate => succinate + ATP + CoA [RHEA:17661]
  succinyl-CoA + GDP + phosphate => GTP + succinate + CoA [RHEA:22120]
  Cofactors: Mg(2+)
  Function: Succinyl-CoA synthetase functions in the citric acid cycle (TCA), coupling the hydrolysis of succinyl-CoA to the synthesis of either ATP or GTP and thus represents the only step of substrate-level phosphorylation in the TCA. The beta subunit provides nucleotide specificity of the enzyme and binds the substrate succinate, while the binding sites for coenzyme A and phosphate are found in the alpha subunit.
  Evidence for the pathway: by sequence model
